Pathway: cellulose degradation
Organism: Kluyveromyces marxianus (Yeast) (Candida kefyr)

Class: Glycan metabolism

Member: Beta-glucosidase, UniProt P07337, EC 3.2.1.21
  Hydrolysis of terminal, non-reducing beta-D-glucosyl residues with release of beta-D-glucose.
